Alterations in the WNT/PCP Signalling Pathway During the Progression of OA
From polarity to pathology: Decoding the role of cell orientation in osteoarthritis. Xiwei Fan, et al. J Orthop Translat. 2024 Nov;49(NA). PMC11488446, F2

Alterations in the WNT/PCP Signalling Pathway During the Progression of OA. The illustration demonstrates that during the advancement of OA, there's an increase in the expression of upstream WNT5a/b and WNT9a. This activity initiates a cascade upregulation effect, causing an upregulation in the WNT/PCP signalling pathway via key PCP and downstream effector proteins. Subsequently, this leads to an escalation in chondrocyte hypertrophy and a disruption in microtubule stability, leading to polarised cell division proliferation and chondrocyte clusters. The red colour on the right figure shows upregulation in the OA condition, and the blue colour shows downregulation in the OA condition. The figure was created with Biorender.com. (For interpretation of the references to color in this figure legend, the reader is referred to the Web version of this article.)

Automatic matches of the figure's words to Homo sapiens gene names (unchecked): DAAM1, RHOA, VANGL1, VANGL2, DVL1, DVL3, DVL2, RAC1, SCRIB, FJX1, CELSR3, CELSR1
